Reaction: (1S,2R,4R)-neoisodihydrocarveol + NADP(+) = decanal + NADPH
Not balanced or not checked.
Compounds:
- (1S,2R,4R)-neoisodihydrocarveol (MNXM4905; chebi:50232), C10H18O, charge 0, SMILES C=C(C)[C@@H]1CC[C@H](C)[C@H](O)C1
- NADP(+) (MNXM5; chebi:58349), C21H25N7O17P3, charge -3, SMILES NC(=O)C1=CC=C[N+]([C@@H]2O[C@H](COP(=O)([O-])OP(=O)([O-])OC[C@H]3O[C@@H](N4C=NC5=C4N=CN=C5N)[C@H](OP(=O)([O-])[O-])[C@@H]3O)[C@@H](O)[C@H]2O)=C1
- decanal (MNXM7260; chebi:31457), C10H20O, charge 0, SMILES CCCCCCCCCC=O
- NADPH (MNXM738702; chebi:57783), C21H26N7O17P3, charge -4, SMILES NC(=O)C1=CN([C@@H]2O[C@H](COP(=O)([O-])OP(=O)([O-])OC[C@H]3O[C@@H](N4C=NC5=C4N=CN=C5N)[C@H](OP(=O)([O-])[O-])[C@@H]3O)[C@@H](O)[C@H]2O)C=CC1

The same reaction in each source database:
- ModelSEED: NADP + 3 H+ + (1S,2R,4R)-Neoiso-dihydrocarveol = NADPH + Decanal

Names: alcohol dehydrogenase [NAD(P)+]; ALCOHOL-DEHYDROGENASE-NADP+-RXN.c.metaexp.CPD-10031_CPD-8490_NADP_NADPH; alcohol dehydrogenase [NAD(P)]; alcohol:NAD(P)+ oxidoreductase; aldehyde reductase (NADPH/NADH); retinal reductase; alcohol dehydrogenase [NAD(P)(+)]
EC numbers: 1.1.1.71 (alcohol dehydrogenase [NAD(P)(+)])
Source identifiers: ModelSEED rxn35798
MetaNetX MNXR181134
